Possible Homo sapiens genes, matched automatically to the figure's text: ZNRF3, LGR4, LRP6, LRP5, IQGAP1, APC, GSK3B, CTNNB1

Caption: LGR4-Wnt/β-catenin signaling pathway. In the absence of Rspos, membrane E3 ubiquitin ligases ZNRF3/RNF43 ubiquitinates the (Frizzled) FZD receptor for degradation, Wnt signaling activity is blunted. Cytoplasmic β-catenin is degradated by the β-catenin destruction complex, leading to no β-catenin complex formation with T-cell transcription factor (Tcf) and subsequent silence in active transcriptional response. In the presence of Rspos, simultaneous binding of LGR4 and ZNRF3 inhibits the ubiquitination of FZD receptor, meanwhile, LGR4 recruits IQGAP1 and increases its affinity to DVL, leading to the formation of supercomplex with Wnt signalosome. This allows β-catenin accumulation in cytoplasm, followed by translocation into the nucleus and activation of TCF target genes. LGR4, leucine-rich repeat-containing G protein-coupled receptors 4; ZNRF3, zinc and ring finger 3; FZD, Frizzled class receptor; Rspos, R-spondins; LRP5/6, low-density lipoprotein receptor-related protein 5/6; Ubi, ubiquitination; DVL, disheveled.
Paper: LGR4 and Its Role in Intestinal Protection and Energy Metabolism. Ziru Li, et al. Front Endocrinol (Lausanne). 2015;6:131. PMC4548225, F2
Pathway figure: LGR4-Wnt/Beta-catenin signaling pathway
